1,2,3,4,6,7,8-heptachlorodibenzofuran
Cavia porcellus, Comparative Toxicogenomics Database, MeSH C473650

1,2,3,4,6,7,8-heptachlorodibenzofuran analog results in increased activity of protein:
- AHR (PMID 25654323)

1,2,3,4,6,7,8-heptachlorodibenzofuran results in increased activity of protein:
- AHR (PMID 25654323)
